Curated chemical-gene interactions, Comparative Toxicogenomics Database
Organism: Homo sapiens

The compound results in increased expression of mRNA:
- PGR, TFF1 (PMID 15541416)

Interactions in context:
- Fulvestrant inhibits the reaction [the compound results in increased expression of PGR mRNA] (PMID 15541416, 16323292)
- Fulvestrant inhibits the reaction [the compound results in increased expression of TFF1 mRNA] (PMID 15541416)

Compound: desmethylicaritin (MeSH C499404)
